beta-D-Gal-(1->3)-alpha-L-FucNAc-(1->3)-alpha-D-GlcNAc-PP-undecaprenol (cpd47197) in ModelSEED biochemistry

formula C77H126N2O21P2, charge -2, mass 1477.791; SMILES CC(=O)N[C@@H]1[C@H](O[C@H]2[C@H](O)[C@@H](CO)O[C@H](OP(=O)([O-])OP(=O)([O-])OC/C=C(/C)CC/C=C(/C)CC/C=C(/C)CC/C=C(/C)CC/C=C(/C)CC/C=C(/C)CC/C=C(/C)CC/C=C(/C)CC/C=C(\C)CC/C=C(\C)CCC=C(C)C)[C@@H]2NC(C)=O)O[C@@H](C)[C@@H](O)[C@H]1O[C@@H]1O[C@H](CO)[C@H](O)[C@H](O)[C@H]1O; InChIKey VYPGMABSQQGSNL-MCQLTODYSA-L

Synonyms: beta-D-galactosyl-(1->3)-alpha-L-N-acetyl-L-fucosaminyl-(1->3)-N-acetyl-alpha-D-glucosaminyl-diphospho-ditrans,octacis-undecaprenol

MetaCyc CPD-24046

Formed in:
- H+ [outside] + beta-D-Gal-(1->3)-alpha-L-FucNAc-(1->3)-alpha-D-GlcNAc-PP-undecaprenol [inside] <=> H+ [inside] + beta-D-Gal-(1->3)-alpha-L-FucNAc-(1->3)-alpha-D-GlcNAc-PP-undecaprenol [outside] (rxn59340)
- UDP-D-galactopyranose + alpha-L-FucNAc-(1->3)-alpha-D-GlcNAc-PP-Und <=> UDP + H+ + beta-D-Gal-(1->3)-alpha-L-FucNAc-(1->3)-alpha-D-GlcNAc-PP-undecaprenol (rxn59873)
Consumed in:
- 2 beta-D-Gal-(1->3)-alpha-L-FucNAc-(1->3)-alpha-D-GlcNAc-PP-undecaprenol <=> H+ + Bactoprenyl diphosphate + Escherichia coli serotype O:15 O antigen (rxn60645)